SynGO synapse annotation of Tubb2b
GO-CAM causal activity model. Organism: Mus musculus.
Rationale: This paper shows data on the TUBB2B-brdp/+ heterozygous mouse which has a N247S point-mutation. This is not a full loss-of-function mutation (see additional ref) but the homozygous mutant shows many brain abnormalities that are in line with a loss of tubulin function. In this paper, Fig5 the heterozygous mouse shows impaired LTP in the CA1 hippocampus synapses by field recordings. This is mirrored by an impaired performance in the morris water maze task (fig 2), which tests hippocampal spatial learning. The distribution of cells in the CA1 area is also affected (Fig6). 24/10/2017 Pim - The authors show no data that sheds light onto the mechanism by which TUBB2B has this (most likely) regulatory role on ST. One might speculate that this is due to aberrant axonal or dendritic transport, but it might also be developmental differences. I agree to the quite vague term 'modulation of chemical synaptic transmission (GO:0050804)' to represent the BP of this tubulin protein.. Experimental description: M&M: "Adult male mice with heterozygous missense mutations in the beta tubulin, 2b gene (Tubb2b-brdp/+) and wild-type (WT) littermates were used as subjects."
Gene products: Tubb2b

Annotated activities:
1. activity of Tubb2b [PMID 27594048]
   part of: modulation of chemical synaptic transmission (occurs in hippocampal formation) [PMID 27594048]
2. activity of Tubb2b [PMID 27594048]
   part of: modulation of chemical synaptic transmission (occurs in Schaffer collateral - CA1 synapse) [PMID 27594048]